superpathway of taurine degradation in Acinetobacter baylyi ADP1
Subsystem of OptFlux repository model iAbaylyiV4, a genome-scale metabolic model of Acinetobacter baylyi ADP1. It holds 1 reaction and 2 genes.
The model file names no subsystems; reactions are grouped by the subsystem or pathway that their identifiers have in BiGG, VMH, KEGG or MetaCyc, so a group may be only a fragment of its pathway.

1. taurine dioxygenase (RXN0-299)
   2-oxoglutarate + o2 + taurine => so3-2 + succinate + aminoacetaldehyde + co2  (cytosol)
   Genes: ACIAD_RS07305 [ACIAD1592] or ACIAD_RS07345 [ACIAD1600]